CEBPB
Organism: Homo sapiens

Complexes listed under this subunit:
1. c-Myb-C/EBPbeta complex: MYB, CEBPB x2 [ComplexPortal; PMID 11792321, 14755292, 21257317; PDB:1h89]
2. bZIP transcription factor complex, CEBPB-CEBPB: CEBPB x2 [ComplexPortal, PDB; PMID 23661758, 30566668, 8657121, 14755292, 28186491, 23850759; PDB:6MG3, PDB:6mg1, PDB:1gu5, PDB:1GU4, PDB:1gtw, PDB:6MG1, PDB:2e42, PDB:7l4v]